MNXR203362: reaction in the MetaNetX namespace

Reaction: a 1,2-diacyl-sn-glycerol + an N-(acyl)-sphingosylphosphocholine = an N-acyl-sphingoid base + a 1,2-diacyl-sn-glycero-3-phosphocholine
Mass and charge balanced.
Compounds:
- a 1,2-diacyl-sn-glycerol (MNXM1108364; chebi:17815), C5H6O5*2, charge 0, SMILES [*]C(=O)OC[C@H](CO)OC([*])=O
- an N-(acyl)-sphingosylphosphocholine (MNXM1364430; chebi:64583), C9H19N2O6P*2, charge 0, SMILES [*]C(=O)N[C@@H](COP(=O)([O-])OCC[N+](C)(C)C)[C@@H]([*])O
- an N-acyl-sphingoid base (MNXM1364139; chebi:83273), C4H7NO3*2, charge 0, SMILES [*]C(=O)N[C@@H](CO)[C@@H]([*])O
- a 1,2-diacyl-sn-glycero-3-phosphocholine (MNXM1364390; chebi:57643), C10H18NO8P*2, charge 0, SMILES [*]C(=O)OC[C@H](COP(=O)([O-])OCC[N+](C)(C)C)OC([*])=O

The same reaction in each source database:
- Rhea 81451: an N-acyl-sphingoid base + a 1,2-diacyl-sn-glycero-3-phosphocholine = an N-(acyl)-sphingosylphosphocholine + a 1,2-diacyl-sn-glycerol
